Text mining of the figure suggests these Homo sapiens genes: MAPK9, MAPK14, MAPK13, MAP2K4, MAPK11, MAPK10, MAP2K3, MAP2K5, MAPK8, S100A8, MAPK1, MAPK3, MAPK12, MAP2K7, MAP2K6

Caption: A diagram indicating the simulation of the Map Kinase pathway under stimulation by EGF only (black starred line), Bacterial load only (red circled line) and both (blue triangled line). Bacterial load was held at 0.1 for the simulation. Each node represents the time-dependant concentration over 8 simulated hours and heights are scaled for visualization purposes. Interaction 1: GBR2-SOS-SHC causes GDP-RAS phosphorylation to GTP-RAS. Interaction 2: CagA forms a complex with SOS and GBR-2 to mis-activate RAS. Interaction 3a and 3b: Activated Raf and GTP-RAS bond to form an active RAS-RAF complex. Interaction 4: Active RAS-RAF complex activates mapKK. Interaction 5: Active mapKK activates mapK which leads to transcription of growth factors. Interaction 6: CagA-Shp-2 complex mis-activates mapK. Interaction 7: Active mapK converts SOS to an inactivated form which attenuates the signal. The green arrows denote activation of molecules while red denotes deactivation.
Paper: Signaling Perturbations Induced by Invading H. pylori Proteins in the Host Epithelial Cells. William Dampier, et al. J Theor Biol. ;248(1):130-144. PMC2080843, F3
Pathway figure: Map Kinase pathway under stimulation
